C3AR1: pathway-derived functional interactions
Reactome functional interaction network. Organism: Homo sapiens.

C3AR1 is functionally linked, without direction, to [same complex, shared input] C3, GNAI1, GNAI2, GNAI3, GNAT3, GNB1, GNG2.
C3AR1 is inhibited by (-) [inhibition] GPSM1, GPSM3.